Linoleoyl-[acyl-carrier protein] (Homo sapiens): relations recorded in Recon X
Pathway Commons derived these pairs by rule from the database's reactions. Any PMIDs belong to those reactions, and may not test the pair.

Linoleoyl-[acyl-carrier protein] is produced from holo-[acyl-carrier protein] [PMID 9159116]; linoleate [PMID 9159116].
Linoleoyl-[acyl-carrier protein] is used to produce holo-[acyl-carrier protein] [PMID 9159116]; linoleate [PMID 9159116].